Organism: Bacillus subtilis subsp. subtilis str. 168
Source: CollecTF

Activated targets (6):
- ilvB (BSU28310), acetohydroxy-acid synthase (large subunit): site TGAAAGCGTATACA at NC_000964.3:2897536-2897549, DNA-array expression analysis, PSSM site search, PMID 22900538; site ATGAAAGCGTATACA at NC_000964.3:2897536-2897550, Beta-gal reporter assay, Consensus search, DNAse footprinting, Site directed mutagenesis, PMID 15916606
- opuE (BSU06660), proline transporter: site TGAAAGCGTTTTAT at NC_000964.3:728528-728541, DNA-array expression analysis, PSSM site search, PMID 22900538
- ycbP (BSU02590), putative inner integral membrane protein: site TGAAAGCGCTCGCT at NC_000964.3:282132-282145, DNA-array expression analysis, PSSM site search, PMID 22900538
- degU (BSU35490), two-component response regulator: site GAAGGAACGATGACAA at NC_000964.3:3645438-3645453, Beta-gal reporter assay, DNAse footprinting, EMSA, Site directed mutagenesis, Visual sequence inspection, Western blot (quantitative) expression analysis, PMID 23123903
Operon BSU28310 to BSU28290
  - ilvH (BSU28300), acetohydroxy-acid synthase (small subunit)
  - ilvC (BSU28290), acetohydroxy-acid isomeroreductase (NADP-dependent)

Repressed targets (61):
- acoR (BSU08100), transcriptional regulator (AcoR-acetoin): site TGAAAGCGCTTTAT at NC_000964.3:883692-883705, DNA-array expression analysis, PSSM site search, PMID 22900538
- acsA (BSU29680), acetyl-CoA synthetase: site TGAAAGCGTTACCA at NC_000964.3:3039911-3039924, DNA-array expression analysis, PSSM site search, PMID 22900538
- acuA (BSU29690), protein acetyltransferase (acetylates AcsA): site TGAAAACGCTTTAT at NC_000964.3:3040018-3040031, DNA-array expression analysis, PSSM site search, PMID 22900538
- amyE (BSU03040), alpha-amylase: site TGTAAGCGTTAACA at NC_000964.3:327494-327507, DNA-array expression analysis, PSSM site search, PMID 22900538
- bglP (BSU39270), phosphotransferase system (PTS) beta-glucoside-specific enzyme IIBCA component: site TGAAAGCGTTGACA at NC_000964.3:4035846-4035859, DNA-array expression analysis, PSSM site search, PMID 22900538
- cccA (BSU25190), cytochrome c550: site TGTAAGCGTATACA at NC_000964.3:2600059-2600072, DNA-array expression analysis, PSSM site search, PMID 22900538
- citM (BSU07610), transporter of divalent metal ions/citrate complexes: site TGTAAGCGGATTCA at NC_000964.3:834352-834365, DNA-array expression analysis, PSSM site search, PMID 22900538
- cstA (BSU28710), carbon starvation-induced membrane protein: site TGAATGCGGTTACA at NC_000964.3:2938164-2938177, DNA-array expression analysis, PSSM site search, PMID 22900538
- dctP (BSU04470), C4-dicarboxylate transport protein: site TGAAAACGCTATCA at NC_000964.3:500103-500116, DNA-array expression analysis, PSSM site search, PMID 22900538
- glpF (BSU09280), glycerol permease: site TGACACCGCTTTCA at NC_000964.3:1002320-1002333, DNA-array expression analysis, PSSM site search, PMID 22900538
- gmuB (BSU05810), oligo-alpha-mannoside phosphotransferase system enzyme IIB: site TGTAAGCGTTTTAA at NC_000964.3:626590-626603, DNA-array expression analysis, PSSM site search, PMID 22900538
- iolR (BSU39770), transcriptional regulator of the iol operon (DeoR family): site TGAAAGCGTTTAAT at NC_000964.3:4084475-4084488, DNA-array expression analysis, PSSM site search, PMID 22900538
- iolC (BSU39740), 2-deoxy-5-keto-D-gluconic acid kinase: site TGAAAACGTTGTCA at NC_000964.3:4082164-4082177, DNA-array expression analysis, PSSM site search, PMID 22900538
- manR (BSU12000), transcriptional DNA-binding activator: site TGTAAACGGTTTCT at NC_000964.3:1270553-1270566, DNA-array expression analysis, PSSM site search, PMID 22900538
- msmX (BSU38810), multiple sugar (maltodextrins) transporter ATP-binding protein: site AGAAAGCGTTTACA at NC_000964.3:3985251-3985264, DNA-array expression analysis, PSSM site search, PMID 22900538
- rbsR (BSU35910), ribose operon repressor (LacI family, D-ribose): site TGTAAACGGTTACA at NC_000964.3:3701378-3701391, DNA-array expression analysis, PSSM site search, PMID 22900538
- rocG (BSU37790), glutamate dehydrogenase: site TTAAAGCGCTTACA at NC_000964.3:3882050-3882063, DNA-array expression analysis, PSSM site search, PMID 22900538
- sacP (BSU38050), phosphotransferase system (PTS) sucrose-specific enzyme IIBC component: site CGAAAACGCTATCA at NC_000964.3:3905192-3905205, DNA-array expression analysis, PSSM site search, PMID 22900538
- sucC (BSU16090), succinyl-CoA synthetase (beta subunit): site TGAAAGCGCAGTCT at NC_000964.3:1680381-1680394, DNA-array expression analysis, PSSM site search, PMID 22900538
- treP (BSU07800), phosphotransferase system (PTS) trehalose-specific enzyme IIBC component: site TGAAAACGCTTGCA at NC_000964.3:850686-850699, DNA-array expression analysis, PSSM site search, PMID 22900538
- uxaC (BSU12300), galacturonate isomerase: site TGAAAGCGTTATCA at NC_000964.3:1301627-1301640, DNA-array expression analysis, PSSM site search, PMID 22900538
- xylA (BSU17600), xylose isomerase: site TGGAAGCGCAAACA at NC_000964.3:1891943-1891956, DNA-array expression analysis, PSSM site search, PMID 22900538
- xynP (BSU17570), H+-xyloside symporter: site TGAAAGCGCTTTTA at NC_000964.3:1887254-1887267, DNA-array expression analysis, PSSM site search, PMID 22900538
- iolX (BSU10850), scyllo-inositol 2-dehydrogenase (NAD(+)): site AGAAAACGCTTTCT at NC_000964.3:1164317-1164330, DNA-array expression analysis, PSSM site search, PMID 22900538
- yjmD (BSU12330), putative oxidoreductase: site TGAAAGCGGTTCAA at NC_000964.3:1304443-1304456, DNA-array expression analysis, PSSM site search, PMID 22900538
- ykoM (BSU13340), putative transcriptional regulator (MarR family): site TGCAAGGGCTTTCA at NC_000964.3:1398558-1398571, DNA-array expression analysis, PSSM site search, PMID 22900538
- yrpD (BSU26820), putative lipoprotein: site TGATAGCGTTTTCT at NC_000964.3:2739446-2739459, DNA-array expression analysis, PSSM site search, PMID 22900538
- ytkA (BSU30660), putative lipoprotein: site TGTAAGCGTTTGCT at NC_000964.3:3137408-3137421, DNA-array expression analysis, PSSM site search, PMID 22900538
- rhaM (BSU31190), L-rhamnose mutarotase: site TGAAAGCGCTATCT at NC_000964.3:3199571-3199584, DNA-array expression analysis, PSSM site search, PMID 22900538
- abnA (BSU28810), arabinan-endo-1,5-alpha-L-arabinase: site TGTAAGCGCTTTCT at NC_000964.3:2950048-2950061, DNA-array expression analysis, PSSM site search, PMID 22900538
- acoA (BSU08060), acetoin dehydrogenase E1 component (TPP-dependent alpha subunit): site TGTAAGCGTTTGCT at NC_000964.3:879436-879449, DNA-array expression analysis, PSSM site search, PMID 22900538
- citZ (BSU29140), citrate synthase II: site TGTAAGCATTTTCT at NC_000964.3:2982369-2982382, DNA-array expression analysis, PSSM site search, PMID 22900538; site AGTAAAATGTAAGCATTTTCTTTTTGG at NC_000964.3:2982363-2982389, Beta-gal reporter assay, DNAse footprinting, EMSA, Primer Extension assay, Visual sequence inspection, PMID 12100558
- csbX (BSU27760), putative catecholate siderophose exporter: site TGAAAACGGTGCCA at NC_000964.3:2839197-2839210, DNA-array expression analysis, PSSM site search, PMID 22900538
- cydA (BSU38760), cytochrome bb' ubiquinol oxidase (subunit I): site TGAAATGAATCGTT at NC_000964.3:3979405-3979418, DNA-array expression analysis, PSSM site search, PMID 22900538
- deoB (BSU23500), 1,5-phosphopentomutase: site TGAAAACGGTTTAT at NC_000964.3:2448493-2448506, DNA-array expression analysis, PSSM site search, PMID 22900538
- gntR (BSU40050), transcriptional regulator (GntR-gluconate): site TGAAAGTGTTTGCA at NC_000964.3:4113337-4113350, DNA-array expression analysis, PSSM site search, PMID 22900538; site TGAAAGCGGTACCA at NC_000964.3:4113524-4113537, DNA-array expression analysis, PSSM site search, PMID 22900538
- hutP (BSU39340), transcriptional antiterminator: site TGAAACCGCTTCCA at NC_000964.3:4041653-4041666, DNA-array expression analysis, PSSM site search, PMID 22900538
- lcfA (BSU28560), long chain acyl-CoA ligase (degradative): site TGAAAACGTTATCA at NC_000964.3:2919903-2919916, DNA-array expression analysis, PSSM site search, PMID 22900538
- levD (BSU27070), phosphotransferase system (PTS) fructose-specific enzyme IIA component: site TGAAAACGCTTAAC at NC_000964.3:2762901-2762914, DNA-array expression analysis, PSSM site search, PMID 22900538
- malA (BSU08180), 6-phospho-alpha-glucosidase: site TGTAAACGTTATCA at NC_000964.3:889995-890008, DNA-array expression analysis, PSSM site search, PMID 22900538
- mleN (BSU23560), malate-H+/Na+-lactate antiporter: site TGAAAGCGTTTTAG at NC_000964.3:2454231-2454244, DNA-array expression analysis, PSSM site search, PMID 22900538
- msmR (BSU30260), transcriptional regulator (LacI family): site TGTAACCGCTTACT at NC_000964.3:3096697-3096710, DNA-array expression analysis, PSSM site search, PMID 22900538
- mtlR (BSU04160), transcriptional regulator, PTS-dependent activator: site TGAAAGCGTTTTAT at NC_000964.3:467032-467045, DNA-array expression analysis, PSSM site search, PMID 22900538
- pbuG (BSU06370), hypoxanthine/guanine permease: site TGAAAACGTTTTTT at NC_000964.3:694663-694676, DNA-array expression analysis, PSSM site search, PMID 22900538
- resA (BSU23150), extracytoplasmic thioredoxin involved in cytochrome c maturation (lipoprotein): site TAAAAACGCTTTCT at NC_000964.3:2421440-2421453, DNA-array expression analysis, PSSM site search, PMID 22900538
- wprA (BSU10770), cell wall-associated protease: site TGTAAGCGGTATCT at NC_000964.3:1153718-1153731, DNA-array expression analysis, PSSM site search, PMID 22900538
- yckB (BSU03380), amino acid ABC transporter (binding lipoprotein subunit): site TGAAAACGCGATCA at NC_000964.3:368925-368938, DNA-array expression analysis, PSSM site search, PMID 22900538
- ycsA (BSU04000), putative tartrate dehydrogenase: site AGAAAGCGCTTACG at NC_000964.3:452799-452812, DNA-array expression analysis, PSSM site search, PMID 22900538
- ydzA (BSU04240), hypothetical protein: site TGAAAACGTGTCCA at NC_000964.3:475890-475903, DNA-array expression analysis, PSSM site search, PMID 22900538
- yesL (BSU06940), putative permease or sensor of a three component system for pectin and rhamnogalacturonan transport and degradation: site TGAAAGCGTTTTCC at NC_000964.3:758065-758078, DNA-array expression analysis, PSSM site search, PMID 22900538
- yfiG (BSU08260), putative sugar/proton transporter: site AGAAAGCGGTTACA at NC_000964.3:899980-899993, DNA-array expression analysis, PSSM site search, PMID 22900538
- yncC (BSU17630), putative sugar transporter: site TGTAAACGGTTACA at NC_000964.3:1896315-1896328, DNA-array expression analysis, PSSM site search, PMID 22900538
- yojA (BSU19520), putative H+/anion permease: site TGAAAGCGCTTTCT at NC_000964.3:2126255-2126268, DNA-array expression analysis, PSSM site search, PMID 22900538
- yqgW (BSU24800), hypothetical protein: site TGAAAACGCTATCG at NC_000964.3:2565628-2565641, DNA-array expression analysis, PSSM site search, PMID 22900538
- yqgY (BSU24780), hypothetical protein: site TGAAAATGTTTACA at NC_000964.3:2564567-2564580, DNA-array expression analysis, PSSM site search, PMID 22900538
- pftB (BSU28900), pyruvate import system subunit B: site TGTAAGCGCTTTAT at NC_000964.3:2955703-2955716, DNA-array expression analysis, PSSM site search, PMID 22900538
- yugN (BSU31330), hypothetical protein: site TGAATGCGCTTTCT at NC_000964.3:3220342-3220355, DNA-array expression analysis, PSSM site search, PMID 22900538
- rhaE (BSU31220), bifunctional rhamnulose-1-phosphate aldolase/alcohol dehydrogenase: site TGAAAACGGATACA at NC_000964.3:3203958-3203971, DNA-array expression analysis, PSSM site search, PMID 22900538
- yxlH (BSU38640), putative transporter: site TTGAAACGCTTTCA at NC_000964.3:3966689-3966702, DNA-array expression analysis, PSSM site search, PMID 22900538
- yydK (BSU40130), putative transcriptional regulator (GntR family): site TGTAAGCGGTTTAT at NC_000964.3:4123132-4123145, DNA-array expression analysis, PSSM site search, PMID 22900538
- ptsJ (BSU40120), glucose phosphotransferase system enzyme IIA component: site TGAAAGCGTAACCA at NC_000964.3:4123056-4123069, DNA-array expression analysis, PSSM site search, PMID 22900538

Regulon: CcpA regulon
Regulator gene: P25144, transcriptional regulator of catabolite repression (Lacl family)
